Curated chemical-gene interactions, Comparative Toxicogenomics Database
Organism: Rattus norvegicus

The compound binds to protein:
- Comt (PMID 12584150)

The compound results in decreased activity of protein:
- Comt (PMID 12584150)

Interactions in context:
- COMT protein results in increased methylation of the compound (PMID 12584150)

Compound: nebicapone (MeSH C433466)
